# hiuH-msrPQ

Organism: Escherichia coli K-12 MG1655
Source: RegulonDB 14.5
Location: 2038956-2041118, forward strand
Promoter sequences: the transcription start is the capital letter

Genes in order:
1. hiuH (b1970): hydroxyisourate hydrolase / transthyretin-related protein
2. msrP (b1971): protein-L-methionine sulfoxide reductase catalytic subunit MsrP
3. msrQ (b1972): membrane-bound flavocytochrome MsrQ

Transcription units:
- hiuH, msrP, msrQ, from promoter hiuHp (sigma70), start -116 from hiuH, sequence cattcctgggtcctttgattatcttcaataagtagaatcttcatgaaaataatatgccatAaatcatatgttatagaaaca; activated by PhoB-phosphorylated, CusR-phosphorylated, HprR-P. Weak evidence, PMID 34898261, 35816552, 25568260, 27983483.
- msrP, msrQ. Weak evidence.
